Rao2014 - Fatty acid beta-oxidation (reduced model) (BioModels BIOMD0000000835) (part 1 of 3)

Organism: Rattus norvegicus
Publication: PMID 24885656
Annotated as: GO:0006635

This represents the reduced version of the "time course model" of Van Eunen et al (2013): Biochemical competition makes fatty-acid beta-oxidation vulnerable to substrate overload. The SBML was created from that of the original model and produces identical results when a time-course of 25 mins is run in COPASI
Publication: A model reduction method for biochemical reaction networks. | Rao S, van der Schaft A, van Eunen K, Bakker BM, Jayawardhana B. | BMC Syst Biol 2014; 8: 52 , 1/ 2014 , Volume 8 , pages: 52 , PubMed ID: 24885656 | 1Systems Biology Center for Energy Metabolism and Ageing, University of Groningen, ERIBA, Antonius Deusinglaan 1 9713 AV Groningen, Netherlands 2Johann Bernoulli Institute for Mathematics and Computer Science, University of Groningen, P.O. Box 407, 9700 AK Groningen, Netherlands 3Department of Pediatrics, Center for Liver, Digestive and Metabolic Diseases, University Medical Center Groningen, University of Groningen, Hanzeplein 1, 9713 GZ, Groningen, Netherlands 4Institute of Technology and Management, Nijenborgh 4, University of Groningen, 9747 AG Groningen, Netherlands | BACKGROUND: In this paper we propose a model reduction method for biochemical reaction networks governed by a variety of reversible and irreversible enzyme kinetic rate laws, including reversible Michaelis-Menten and Hill kinetics. The method proceeds by a stepwise reduction in the number of complexes, defined as the left and right-hand sides of the reactions in the network. It is based on the Kron reduction of the weighted Laplacian matrix, which describes the graph structure of the complexes and reactions in the network. It does not rely on prior knowledge of the dynamic behaviour of the network and hence can be automated, as we demonstrate. The reduced network has fewer complexes, reactions, variables and parameters as compared to the original network, and yet the behaviour of a preselected set of significant metabolites in the reduced network resembles that of the original network. Moreover the reduced network largely retains the structure and kinetics of the original model. RESULTS: We apply our method to a yeast glycolysis model and a rat liver fatty acid beta-oxidation model. When the number of state variables in the yeast model is reduced from 12 to 7, the difference between metabolite concentrations in the reduced and the full model, averaged over time and species, is only 8%. Likewise, when the number of state variables in the rat-liver beta-oxidation model is reduced from 42 to 29, the difference between the reduced model and the full model is 7.5%. CONCLUSIONS: The method has improved our understanding of the dynamics of the two networks. We found that, contrary to the general disposition, the first few metabolites which were deleted from the network during our stepwise reduction approach, are not those with the shortest convergence times. It shows that our reduction approach performs differently from other approaches that are based on time-scale separation. The method can be used to facilitate fitting of the parameters or to embed a detailed model of interest in a more coarse-grained yet realistic environment.

Compartments: VCYT (size 0.01); VMAT (size 1.8e-06)

Species
- C16AcylCarCYT [VCYT]: initial 0.171
- C14AcylCarCYT [VCYT]: initial 0.023
- C12AcylCarCYT [VCYT]: initial 0.11
- C10AcylCarCYT [VCYT]: initial 0.019
- C8AcylCarCYT [VCYT]: initial 0.052
- C6AcylCarCYT [VCYT]: initial 0.017
- C4AcylCarCYT [VCYT]: initial 0.008
- C16AcylCoACYT [VCYT]: initial 26.8; fixed
- CarCYT [VCYT]: initial 400; fixed
- CoACYT [VCYT]: initial 140; fixed
- MalCoACYT [VCYT]: initial 0; fixed
- C16AcylCarMAT [VMAT]: initial 0
- C16AcylCoAMAT [VMAT]: initial 0
- C16EnoylCoAMAT [VMAT]: initial 0
- C16HydroxyacylCoAMAT [VMAT]: initial 0; fixed
- C16KetoacylCoAMAT [VMAT]: initial 0; fixed
- C14AcylCarMAT [VMAT]: initial 0
- C14AcylCoAMAT [VMAT]: initial 0
- C14EnoylCoAMAT [VMAT]: initial 0
- C14HydroxyacylCoAMAT [VMAT]: initial 0; fixed
- C14KetoacylCoAMAT [VMAT]: initial 0; fixed
- C12AcylCarMAT [VMAT]: initial 0
- C12AcylCoAMAT [VMAT]: initial 0
- C12EnoylCoAMAT [VMAT]: initial 0
- C12HydroxyacylCoAMAT [VMAT]: initial 0; fixed
- C12KetoacylCoAMAT [VMAT]: initial 0; fixed
- C10AcylCarMAT [VMAT]: initial 0
- C10AcylCoAMAT [VMAT]: initial 0
- C10EnoylCoAMAT [VMAT]: initial 0
- C10HydroxyacylCoAMAT [VMAT]: initial 0; fixed
- C10KetoacylCoAMAT [VMAT]: initial 0; fixed
- C8AcylCarMAT [VMAT]: initial 0
- C8AcylCoAMAT [VMAT]: initial 0
- C8EnoylCoAMAT [VMAT]: initial 0
- C8HydroxyacylCoAMAT [VMAT]: initial 0; fixed
- C8KetoacylCoAMAT [VMAT]: initial 0; fixed
- C6AcylCarMAT [VMAT]: initial 0
- C6AcylCoAMAT [VMAT]: initial 0
- C6EnoylCoAMAT [VMAT]: initial 0
- C6HydroxyacylCoAMAT [VMAT]: initial 0; fixed
- C6KetoacylCoAMAT [VMAT]: initial 0
- C4AcylCarMAT [VMAT]: initial 0
- C4AcylCoAMAT [VMAT]: initial 0
- C4EnoylCoAMAT [VMAT]: initial 0
- C4HydroxyacylCoAMAT [VMAT]: initial 0; fixed
- C4AcetoacylCoAMAT [VMAT]: initial 0
- AcetylCoAMAT [VMAT]: initial 30
- FADHMAT [VMAT]: initial 0.46; fixed
- NADHMAT [VMAT]: initial 16; fixed
- CoAMAT [VMAT]: initial 4970; fixed
- CarMAT [VMAT]: initial 950; fixed
- FADtMAT [VMAT]: initial 0.77; fixed
- NADtMAT [VMAT]: initial 250; fixed
- CoAMATt [VMAT]: initial 5000; fixed
- NAD [VMAT]: symbol species_1; initial 234; fixed

Reactions
1. vcpt1C16: (nothing) => C16AcylCarCYT [VCYT]
   modifiers: C16AcylCoACYT [VCYT] (raises the rate), CarCYT [VCYT] (raises the rate), CoACYT [VCYT] (lowers the rate), MalCoACYT [VCYT] (lowers the rate), C16AcylCarCYT [VCYT]
   rate = VCYT * function_4_vcpt1C16_1(C16AcylCarCYT, C16AcylCoACYT, CarCYT, CoACYT, Keqcpt1, Kicpt1MalCoACYT, Kmcpt1C16AcylCarCYT, Kmcpt1C16AcylCoACYT, Kmcpt1CarCYT, Kmcpt1CoACYT, MalCoACYT, VCYT, Vcpt1, ncpt1, sfcpt1C16)
   with Keqcpt1 = 0.45, Kicpt1MalCoACYT = 9.1, Kmcpt1C16AcylCarCYT = 136, Kmcpt1C16AcylCoACYT = 13.8, Kmcpt1CarCYT = 125, Kmcpt1CoACYT = 40.7, Vcpt1 = 0.012, ncpt1 = 2.4799, sfcpt1C16 = 1
2. vcactC16: C16AcylCarCYT [VCYT] <=> C16AcylCarMAT [VMAT]
   modifiers: CarMAT [VMAT] (raises the rate), CarCYT [VCYT] (lowers the rate), C16AcylCarCYT [VCYT], C16AcylCarMAT [VMAT]
   rate = function_4_vcactC16_1(C16AcylCarCYT, C16AcylCarMAT, CarCYT, CarMAT, Keqcact, KicactC16AcylCarCYT, KicactCarCYT, KmcactC16AcylCarCYT, KmcactC16AcylCarMAT, KmcactCarCYT, KmcactCarMAT, Vfcact, Vrcact)
   with KicactC16AcylCarCYT = 56, KmcactC16AcylCarCYT = 15, KmcactC16AcylCarMAT = 15
3. vcactC14: C14AcylCarCYT [VCYT] <=> C14AcylCarMAT [VMAT]
   modifiers: CarMAT [VMAT], CarCYT [VCYT], C14AcylCarCYT [VCYT], C14AcylCarMAT [VMAT]
   rate = function_4_vcactC14_1(C14AcylCarCYT, C14AcylCarMAT, CarCYT, CarMAT, Keqcact, KicactC14AcylCarCYT, KicactCarCYT, KmcactC14AcylCarCYT, KmcactC14AcylCarMAT, KmcactCarCYT, KmcactCarMAT, Vfcact, Vrcact)
   with KicactC14AcylCarCYT = 56, KmcactC14AcylCarCYT = 15, KmcactC14AcylCarMAT = 15
4. vcactC12: C12AcylCarCYT [VCYT] <=> C12AcylCarMAT [VMAT]
   modifiers: CarMAT [VMAT] (raises the rate), CarCYT [VCYT] (lowers the rate), C12AcylCarCYT [VCYT], C12AcylCarMAT [VMAT]
   rate = function_4_vcactC12_1(C12AcylCarCYT, C12AcylCarMAT, CarCYT, CarMAT, Keqcact, KicactC12AcylCarCYT, KicactCarCYT, KmcactC12AcylCarCYT, KmcactC12AcylCarMAT, KmcactCarCYT, KmcactCarMAT, Vfcact, Vrcact)
   with KicactC12AcylCarCYT = 56, KmcactC12AcylCarCYT = 15, KmcactC12AcylCarMAT = 15
5. vcactC10: C10AcylCarCYT [VCYT] <=> C10AcylCarMAT [VMAT]
   modifiers: CarMAT [VMAT] (raises the rate), CarCYT [VCYT] (lowers the rate), C10AcylCarCYT [VCYT], C10AcylCarMAT [VMAT]
   rate = function_4_vcactC10_1(C10AcylCarCYT, C10AcylCarMAT, CarCYT, CarMAT, Keqcact, KicactC10AcylCarCYT, KicactCarCYT, KmcactC10AcylCarCYT, KmcactC10AcylCarMAT, KmcactCarCYT, KmcactCarMAT, Vfcact, Vrcact)
   with KicactC10AcylCarCYT = 56, KmcactC10AcylCarCYT = 15, KmcactC10AcylCarMAT = 15
6. vcactC8: C8AcylCarCYT [VCYT] <=> C8AcylCarMAT [VMAT]
   modifiers: CarMAT [VMAT] (raises the rate), CarCYT [VCYT] (lowers the rate), C8AcylCarCYT [VCYT], C8AcylCarMAT [VMAT]
   rate = function_4_vcactC8_1(C8AcylCarCYT, C8AcylCarMAT, CarCYT, CarMAT, Keqcact, KicactC8AcylCarCYT, KicactCarCYT, KmcactC8AcylCarCYT, KmcactC8AcylCarMAT, KmcactCarCYT, KmcactCarMAT, Vfcact, Vrcact)
   with KicactC8AcylCarCYT = 56, KmcactC8AcylCarCYT = 15, KmcactC8AcylCarMAT = 15
7. vcactC6: C6AcylCarCYT [VCYT] <=> C6AcylCarMAT [VMAT]
   modifiers: CarMAT [VMAT] (raises the rate), CarCYT [VCYT] (lowers the rate), C6AcylCarCYT [VCYT], C6AcylCarMAT [VMAT]
   rate = function_4_vcactC6_1(C6AcylCarCYT, C6AcylCarMAT, CarCYT, CarMAT, Keqcact, KicactC6AcylCarCYT, KicactCarCYT, KmcactC6AcylCarCYT, KmcactC6AcylCarMAT, KmcactCarCYT, KmcactCarMAT, Vfcact, Vrcact)
   with KicactC6AcylCarCYT = 56, KmcactC6AcylCarCYT = 15, KmcactC6AcylCarMAT = 15
8. vcactC4: C4AcylCarCYT [VCYT] <=> C4AcylCarMAT [VMAT]
   modifiers: CarMAT [VMAT], CarCYT [VCYT], C4AcylCarCYT [VCYT], C4AcylCarMAT [VMAT]
   rate = function_4_vcactC4_1(C4AcylCarCYT, C4AcylCarMAT, CarCYT, CarMAT, Keqcact, KicactC4AcylCarCYT, KicactCarCYT, KmcactC4AcylCarCYT, KmcactC4AcylCarMAT, KmcactCarCYT, KmcactCarMAT, Vfcact, Vrcact)
   with KicactC4AcylCarCYT = 56, KmcactC4AcylCarCYT = 15, KmcactC4AcylCarMAT = 15
9. vcpt2C16: C16AcylCarMAT [VMAT] <=> C16AcylCoAMAT [VMAT]
   modifiers: C14AcylCarMAT [VMAT] (lowers the rate), C12AcylCarMAT [VMAT] (lowers the rate), C10AcylCarMAT [VMAT] (lowers the rate), C8AcylCarMAT [VMAT] (lowers the rate), C6AcylCarMAT [VMAT] (lowers the rate), C4AcylCarMAT [VMAT] (lowers the rate), CoAMAT [VMAT] (raises the rate), C14AcylCoAMAT [VMAT] (lowers the rate), C12AcylCoAMAT [VMAT] (lowers the rate), C10AcylCoAMAT [VMAT] (lowers the rate), C8AcylCoAMAT [VMAT] (lowers the rate), C6AcylCoAMAT [VMAT] (lowers the rate), C4AcylCoAMAT [VMAT] (lowers the rate), CarMAT [VMAT] (lowers the rate), C16AcylCarMAT [VMAT], C16AcylCoAMAT [VMAT]
   rate = VMAT * function_4_vcpt2C16_1(C10AcylCarMAT, C10AcylCoAMAT, C12AcylCarMAT, C12AcylCoAMAT, C14AcylCarMAT, C14AcylCoAMAT, C16AcylCarMAT, C16AcylCoAMAT, C4AcylCarMAT, C4AcylCoAMAT, C6AcylCarMAT, C6AcylCoAMAT, C8AcylCarMAT, C8AcylCoAMAT, CarMAT, CoAMAT, Keqcpt2, Kmcpt2C10AcylCarMAT, Kmcpt2C10AcylCoAMAT, Kmcpt2C12AcylCarMAT, Kmcpt2C12AcylCoAMAT, Kmcpt2C14AcylCarMAT, Kmcpt2C14AcylCoAMAT, Kmcpt2C16AcylCarMAT, Kmcpt2C16AcylCoAMAT, Kmcpt2C4AcylCarMAT, Kmcpt2C4AcylCoAMAT, Kmcpt2C6AcylCarMAT, Kmcpt2C6AcylCoAMAT, Kmcpt2C8AcylCarMAT, Kmcpt2C8AcylCoAMAT, Kmcpt2CarMAT, Kmcpt2CoAMAT, VMAT, Vcpt2, sfcpt2C16)
   with sfcpt2C16 = 0.85
10. vcpt2C14: C14AcylCarMAT [VMAT] <=> C14AcylCoAMAT [VMAT]
   modifiers: C16AcylCarMAT [VMAT] (lowers the rate), C12AcylCarMAT [VMAT] (lowers the rate), C10AcylCarMAT [VMAT] (lowers the rate), C8AcylCarMAT [VMAT] (lowers the rate), C6AcylCarMAT [VMAT] (lowers the rate), C4AcylCarMAT [VMAT] (lowers the rate), CoAMAT [VMAT] (raises the rate), C16AcylCoAMAT [VMAT] (lowers the rate), C12AcylCoAMAT [VMAT] (lowers the rate), C10AcylCoAMAT [VMAT] (lowers the rate), C8AcylCoAMAT [VMAT] (lowers the rate), C6AcylCoAMAT [VMAT] (lowers the rate), C4AcylCoAMAT [VMAT] (lowers the rate), CarMAT [VMAT] (lowers the rate), C14AcylCarMAT [VMAT], C14AcylCoAMAT [VMAT]
   rate = VMAT * function_4_vcpt2C14_1(C10AcylCarMAT, C10AcylCoAMAT, C12AcylCarMAT, C12AcylCoAMAT, C14AcylCarMAT, C14AcylCoAMAT, C16AcylCarMAT, C16AcylCoAMAT, C4AcylCarMAT, C4AcylCoAMAT, C6AcylCarMAT, C6AcylCoAMAT, C8AcylCarMAT, C8AcylCoAMAT, CarMAT, CoAMAT, Keqcpt2, Kmcpt2C10AcylCarMAT, Kmcpt2C10AcylCoAMAT, Kmcpt2C12AcylCarMAT, Kmcpt2C12AcylCoAMAT, Kmcpt2C14AcylCarMAT, Kmcpt2C14AcylCoAMAT, Kmcpt2C16AcylCarMAT, Kmcpt2C16AcylCoAMAT, Kmcpt2C4AcylCoAMAT, Kmcpt2C6AcylCarMAT, Kmcpt2C6AcylCoAMAT, Kmcpt2C8AcylCarMAT, Kmcpt2C8AcylCoAMAT, Kmcpt2CarMAT, Kmcpt2CoAMAT, VMAT, Vcpt2, sfcpt2C14)
   with sfcpt2C14 = 1
11. vcpt2C12: C12AcylCarMAT [VMAT] <=> C12AcylCoAMAT [VMAT]
   modifiers: C16AcylCarMAT [VMAT] (lowers the rate), C14AcylCarMAT [VMAT] (lowers the rate), C10AcylCarMAT [VMAT] (lowers the rate), C8AcylCarMAT [VMAT] (lowers the rate), C6AcylCarMAT [VMAT] (lowers the rate), C4AcylCarMAT [VMAT] (lowers the rate), CoAMAT [VMAT] (raises the rate), C16AcylCoAMAT [VMAT] (lowers the rate), C14AcylCoAMAT [VMAT] (lowers the rate), C10AcylCoAMAT [VMAT] (lowers the rate), C8AcylCoAMAT [VMAT] (lowers the rate), C6AcylCoAMAT [VMAT] (lowers the rate), C4AcylCoAMAT [VMAT] (lowers the rate), CarMAT [VMAT] (lowers the rate), C12AcylCarMAT [VMAT], C12AcylCoAMAT [VMAT]
   rate = VMAT * function_4_vcpt2C12_1(C10AcylCarMAT, C10AcylCoAMAT, C12AcylCarMAT, C12AcylCoAMAT, C14AcylCarMAT, C14AcylCoAMAT, C16AcylCarMAT, C16AcylCoAMAT, C4AcylCarMAT, C4AcylCoAMAT, C6AcylCarMAT, C6AcylCoAMAT, C8AcylCarMAT, C8AcylCoAMAT, CarMAT, CoAMAT, Keqcpt2, Kmcpt2C10AcylCarMAT, Kmcpt2C10AcylCoAMAT, Kmcpt2C12AcylCarMAT, Kmcpt2C12AcylCoAMAT, Kmcpt2C14AcylCarMAT, Kmcpt2C14AcylCoAMAT, Kmcpt2C16AcylCarMAT, Kmcpt2C16AcylCoAMAT, Kmcpt2C4AcylCarMAT, Kmcpt2C4AcylCoAMAT, Kmcpt2C6AcylCarMAT, Kmcpt2C6AcylCoAMAT, Kmcpt2C8AcylCarMAT, Kmcpt2C8AcylCoAMAT, Kmcpt2CarMAT, Kmcpt2CoAMAT, VMAT, Vcpt2, sfcpt2C12)
   with sfcpt2C12 = 0.95
12. vcpt2C10: C10AcylCarMAT [VMAT] <=> C10AcylCoAMAT [VMAT]
   modifiers: C16AcylCarMAT [VMAT] (lowers the rate), C14AcylCarMAT [VMAT] (lowers the rate), C12AcylCarMAT [VMAT] (lowers the rate), C8AcylCarMAT [VMAT] (lowers the rate), C6AcylCarMAT [VMAT] (lowers the rate), C4AcylCarMAT [VMAT] (lowers the rate), CoAMAT [VMAT] (raises the rate), C16AcylCoAMAT [VMAT] (lowers the rate), C14AcylCoAMAT [VMAT] (lowers the rate), C12AcylCoAMAT [VMAT] (lowers the rate), C8AcylCoAMAT [VMAT] (lowers the rate), C6AcylCoAMAT [VMAT] (lowers the rate), C4AcylCoAMAT [VMAT] (lowers the rate), CarMAT [VMAT] (lowers the rate), C10AcylCarMAT [VMAT], C10AcylCoAMAT [VMAT]
   rate = VMAT * function_4_vcpt2C10_1(C10AcylCarMAT, C10AcylCoAMAT, C12AcylCarMAT, C12AcylCoAMAT, C14AcylCarMAT, C14AcylCoAMAT, C16AcylCarMAT, C16AcylCoAMAT, C4AcylCarMAT, C4AcylCoAMAT, C6AcylCarMAT, C6AcylCoAMAT, C8AcylCarMAT, C8AcylCoAMAT, CarMAT, CoAMAT, Keqcpt2, Kmcpt2C10AcylCarMAT, Kmcpt2C10AcylCoAMAT, Kmcpt2C12AcylCarMAT, Kmcpt2C12AcylCoAMAT, Kmcpt2C14AcylCarMAT, Kmcpt2C14AcylCoAMAT, Kmcpt2C16AcylCarMAT, Kmcpt2C16AcylCoAMAT, Kmcpt2C4AcylCarMAT, Kmcpt2C4AcylCoAMAT, Kmcpt2C6AcylCarMAT, Kmcpt2C6AcylCoAMAT, Kmcpt2C8AcylCarMAT, Kmcpt2C8AcylCoAMAT, Kmcpt2CarMAT, Kmcpt2CoAMAT, VMAT, Vcpt2, sfcpt2C10)
   with sfcpt2C10 = 0.95
13. vcpt2C8: C8AcylCarMAT [VMAT] <=> C8AcylCoAMAT [VMAT]
   modifiers: C16AcylCarMAT [VMAT] (lowers the rate), C14AcylCarMAT [VMAT] (lowers the rate), C12AcylCarMAT [VMAT] (lowers the rate), C10AcylCarMAT [VMAT] (lowers the rate), C6AcylCarMAT [VMAT] (lowers the rate), C4AcylCarMAT [VMAT] (lowers the rate), CoAMAT [VMAT] (raises the rate), C16AcylCoAMAT [VMAT] (lowers the rate), C14AcylCoAMAT [VMAT] (lowers the rate), C12AcylCoAMAT [VMAT] (lowers the rate), C10AcylCoAMAT [VMAT] (lowers the rate), C6AcylCoAMAT [VMAT] (lowers the rate), C4AcylCoAMAT [VMAT] (lowers the rate), CarMAT [VMAT] (lowers the rate), C8AcylCarMAT [VMAT], C8AcylCoAMAT [VMAT]
   rate = VMAT * function_4_vcpt2C8_1(C10AcylCarMAT, C10AcylCoAMAT, C12AcylCarMAT, C12AcylCoAMAT, C14AcylCarMAT, C14AcylCoAMAT, C16AcylCarMAT, C16AcylCoAMAT, C4AcylCarMAT, C4AcylCoAMAT, C6AcylCarMAT, C6AcylCoAMAT, C8AcylCarMAT, C8AcylCoAMAT, CarMAT, CoAMAT, Keqcpt2, Kmcpt2C10AcylCarMAT, Kmcpt2C10AcylCoAMAT, Kmcpt2C12AcylCarMAT, Kmcpt2C12AcylCoAMAT, Kmcpt2C14AcylCarMAT, Kmcpt2C14AcylCoAMAT, Kmcpt2C16AcylCarMAT, Kmcpt2C16AcylCoAMAT, Kmcpt2C4AcylCarMAT, Kmcpt2C4AcylCoAMAT, Kmcpt2C6AcylCarMAT, Kmcpt2C6AcylCoAMAT, Kmcpt2C8AcylCarMAT, Kmcpt2C8AcylCoAMAT, Kmcpt2CarMAT, Kmcpt2CoAMAT, VMAT, Vcpt2, sfcpt2C8)
   with sfcpt2C8 = 0.35
14. vcpt2C6: C6AcylCarMAT [VMAT] <=> C6AcylCoAMAT [VMAT]
   modifiers: C16AcylCarMAT [VMAT] (lowers the rate), C14AcylCarMAT [VMAT] (lowers the rate), C12AcylCarMAT [VMAT] (lowers the rate), C10AcylCarMAT [VMAT] (lowers the rate), C8AcylCarMAT [VMAT] (lowers the rate), C4AcylCarMAT [VMAT] (lowers the rate), CoAMAT [VMAT] (raises the rate), C16AcylCoAMAT [VMAT] (lowers the rate), C14AcylCoAMAT [VMAT] (lowers the rate), C12AcylCoAMAT [VMAT] (lowers the rate), C10AcylCoAMAT [VMAT] (lowers the rate), C8AcylCoAMAT [VMAT] (lowers the rate), C4AcylCoAMAT [VMAT] (lowers the rate), CarMAT [VMAT] (lowers the rate), C6AcylCarMAT [VMAT], C6AcylCoAMAT [VMAT]
   rate = VMAT * function_4_vcpt2C6_1(C10AcylCarMAT, C10AcylCoAMAT, C12AcylCarMAT, C12AcylCoAMAT, C14AcylCarMAT, C14AcylCoAMAT, C16AcylCarMAT, C16AcylCoAMAT, C4AcylCarMAT, C4AcylCoAMAT, C6AcylCarMAT, C6AcylCoAMAT, C8AcylCarMAT, C8AcylCoAMAT, CarMAT, CoAMAT, Keqcpt2, Kmcpt2C10AcylCarMAT, Kmcpt2C10AcylCoAMAT, Kmcpt2C12AcylCarMAT, Kmcpt2C12AcylCoAMAT, Kmcpt2C14AcylCarMAT, Kmcpt2C14AcylCoAMAT, Kmcpt2C16AcylCarMAT, Kmcpt2C16AcylCoAMAT, Kmcpt2C4AcylCarMAT, Kmcpt2C4AcylCoAMAT, Kmcpt2C6AcylCarMAT, Kmcpt2C6AcylCoAMAT, Kmcpt2C8AcylCarMAT, Kmcpt2C8AcylCoAMAT, Kmcpt2CarMAT, Kmcpt2CoAMAT, VMAT, Vcpt2, sfcpt2C6)
   with sfcpt2C6 = 0.15
15. vcpt2C4: C4AcylCarMAT [VMAT] <=> C4AcylCoAMAT [VMAT]
   modifiers: C16AcylCarMAT [VMAT] (lowers the rate), C14AcylCarMAT [VMAT] (lowers the rate), C12AcylCarMAT [VMAT] (lowers the rate), C10AcylCarMAT [VMAT] (lowers the rate), C8AcylCarMAT [VMAT] (lowers the rate), C6AcylCarMAT [VMAT] (lowers the rate), CoAMAT [VMAT] (raises the rate), C16AcylCoAMAT [VMAT] (lowers the rate), C14AcylCoAMAT [VMAT] (lowers the rate), C12AcylCoAMAT [VMAT] (lowers the rate), C10AcylCoAMAT [VMAT] (lowers the rate), C8AcylCoAMAT [VMAT] (lowers the rate), C6AcylCoAMAT [VMAT] (lowers the rate), CarMAT [VMAT] (lowers the rate), C4AcylCarMAT [VMAT], C4AcylCoAMAT [VMAT]
   rate = VMAT * function_4_vcpt2C4_1(C10AcylCarMAT, C10AcylCoAMAT, C12AcylCarMAT, C12AcylCoAMAT, C14AcylCarMAT, C14AcylCoAMAT, C16AcylCarMAT, C16AcylCoAMAT, C4AcylCarMAT, C4AcylCoAMAT, C6AcylCarMAT, C6AcylCoAMAT, C8AcylCarMAT, C8AcylCoAMAT, CarMAT, CoAMAT, Keqcpt2, Kmcpt2C10AcylCarMAT, Kmcpt2C10AcylCoAMAT, Kmcpt2C12AcylCarMAT, Kmcpt2C12AcylCoAMAT, Kmcpt2C14AcylCarMAT, Kmcpt2C14AcylCoAMAT, Kmcpt2C16AcylCarMAT, Kmcpt2C16AcylCoAMAT, Kmcpt2C4AcylCarMAT, Kmcpt2C4AcylCoAMAT, Kmcpt2C6AcylCarMAT, Kmcpt2C6AcylCoAMAT, Kmcpt2C8AcylCarMAT, Kmcpt2C8AcylCoAMAT, Kmcpt2CarMAT, Kmcpt2CoAMAT, VMAT, Vcpt2, sfcpt2C4)
   with sfcpt2C4 = 0.01
16. vvlcadC16: C16AcylCoAMAT [VMAT] <=> C16EnoylCoAMAT [VMAT] + FADHMAT [VMAT]
   modifiers: C14AcylCoAMAT [VMAT] (lowers the rate), C12AcylCoAMAT [VMAT] (lowers the rate), FADtMAT [VMAT] (raises the rate), C14EnoylCoAMAT [VMAT] (lowers the rate), C12EnoylCoAMAT [VMAT] (lowers the rate), C16AcylCoAMAT [VMAT], C16EnoylCoAMAT [VMAT], FADHMAT [VMAT]
   rate = VMAT * function_4_vvlcadC16_1(C12AcylCoAMAT, C12EnoylCoAMAT, C14AcylCoAMAT, C14EnoylCoAMAT, C16AcylCoAMAT, C16EnoylCoAMAT, FADHMAT, FADtMAT, Keqvlcad, KmvlcadC12AcylCoAMAT, KmvlcadC12EnoylCoAMAT, KmvlcadC14AcylCoAMAT, KmvlcadC14EnoylCoAMAT, KmvlcadC16AcylCoAMAT, KmvlcadC16EnoylCoAMAT, KmvlcadFAD, KmvlcadFADH, VMAT, Vvlcad, sfvlcadC16)
   with sfvlcadC16 = 1
17. vvlcadC14: C14AcylCoAMAT [VMAT] <=> C14EnoylCoAMAT [VMAT] + FADHMAT [VMAT]
   modifiers: C16AcylCoAMAT [VMAT] (lowers the rate), C12AcylCoAMAT [VMAT] (lowers the rate), FADtMAT [VMAT] (raises the rate), C16EnoylCoAMAT [VMAT] (lowers the rate), C12EnoylCoAMAT [VMAT] (lowers the rate), C14AcylCoAMAT [VMAT], C14EnoylCoAMAT [VMAT], FADHMAT [VMAT]
   rate = VMAT * function_4_vvlcadC14_1(C12AcylCoAMAT, C12EnoylCoAMAT, C14AcylCoAMAT, C14EnoylCoAMAT, C16AcylCoAMAT, C16EnoylCoAMAT, FADHMAT, FADtMAT, Keqvlcad, KmvlcadC12AcylCoAMAT, KmvlcadC12EnoylCoAMAT, KmvlcadC14AcylCoAMAT, KmvlcadC14EnoylCoAMAT, KmvlcadC16AcylCoAMAT, KmvlcadC16EnoylCoAMAT, KmvlcadFAD, KmvlcadFADH, VMAT, Vvlcad, sfvlcadC14)
   with sfvlcadC14 = 0.42
18. vvlcadC12: C12AcylCoAMAT [VMAT] <=> C12EnoylCoAMAT [VMAT] + FADHMAT [VMAT]
   modifiers: C16AcylCoAMAT [VMAT] (lowers the rate), C14AcylCoAMAT [VMAT] (lowers the rate), FADtMAT [VMAT] (raises the rate), C16EnoylCoAMAT [VMAT] (lowers the rate), C14EnoylCoAMAT [VMAT] (lowers the rate), C12AcylCoAMAT [VMAT], C12EnoylCoAMAT [VMAT], FADHMAT [VMAT]
   rate = VMAT * function_4_vvlcadC12_1(C12AcylCoAMAT, C12EnoylCoAMAT, C14AcylCoAMAT, C14EnoylCoAMAT, C16AcylCoAMAT, C16EnoylCoAMAT, FADHMAT, FADtMAT, Keqvlcad, KmvlcadC12AcylCoAMAT, KmvlcadC12EnoylCoAMAT, KmvlcadC14AcylCoAMAT, KmvlcadC14EnoylCoAMAT, KmvlcadC16AcylCoAMAT, KmvlcadC16EnoylCoAMAT, KmvlcadFAD, KmvlcadFADH, VMAT, Vvlcad, sfvlcadC12)
   with sfvlcadC12 = 0.11
19. vlcadC16: C16AcylCoAMAT [VMAT] <=> C16EnoylCoAMAT [VMAT] + FADHMAT [VMAT]
   modifiers: C14AcylCoAMAT [VMAT] (lowers the rate), C12AcylCoAMAT [VMAT] (lowers the rate), C10AcylCoAMAT [VMAT] (lowers the rate), C8AcylCoAMAT [VMAT] (lowers the rate), FADtMAT [VMAT] (raises the rate), C14EnoylCoAMAT [VMAT] (lowers the rate), C12EnoylCoAMAT [VMAT] (lowers the rate), C10EnoylCoAMAT [VMAT] (lowers the rate), C8EnoylCoAMAT [VMAT] (lowers the rate), C16AcylCoAMAT [VMAT], C16EnoylCoAMAT [VMAT], FADHMAT [VMAT]
   rate = VMAT * function_4_vlcadC16_1(C10AcylCoAMAT, C10EnoylCoAMAT, C12AcylCoAMAT, C12EnoylCoAMAT, C14AcylCoAMAT, C14EnoylCoAMAT, C16AcylCoAMAT, C16EnoylCoAMAT, C8AcylCoAMAT, C8EnoylCoAMAT, FADHMAT, FADtMAT, Keqlcad, KmlcadC10AcylCoAMAT, KmlcadC10EnoylCoAMAT, KmlcadC12AcylCoAMAT, KmlcadC12EnoylCoAMAT, KmlcadC14AcylCoAMAT, KmlcadC14EnoylCoAMAT, KmlcadC16AcylCoAMAT, KmlcadC16EnoylCoAMAT, KmlcadC8AcylCoAMAT, KmlcadC8EnoylCoAMAT, KmlcadFAD, KmlcadFADH, VMAT, Vlcad, sflcadC16)
   with sflcadC16 = 0.9
20. vlcadC14: C14AcylCoAMAT [VMAT] <=> C14EnoylCoAMAT [VMAT] + FADHMAT [VMAT]
   modifiers: C16AcylCoAMAT [VMAT] (lowers the rate), C12AcylCoAMAT [VMAT] (lowers the rate), C10AcylCoAMAT [VMAT] (lowers the rate), C8AcylCoAMAT [VMAT] (lowers the rate), FADtMAT [VMAT] (raises the rate), C16EnoylCoAMAT [VMAT] (lowers the rate), C12EnoylCoAMAT [VMAT] (lowers the rate), C10EnoylCoAMAT [VMAT] (lowers the rate), C8EnoylCoAMAT [VMAT] (lowers the rate), C14AcylCoAMAT [VMAT], C14EnoylCoAMAT [VMAT], FADHMAT [VMAT]
   rate = VMAT * function_4_vlcadC14_1(C10AcylCoAMAT, C10EnoylCoAMAT, C12AcylCoAMAT, C12EnoylCoAMAT, C14AcylCoAMAT, C14EnoylCoAMAT, C16AcylCoAMAT, C16EnoylCoAMAT, C8AcylCoAMAT, C8EnoylCoAMAT, FADHMAT, FADtMAT, Keqlcad, KmlcadC10AcylCoAMAT, KmlcadC10EnoylCoAMAT, KmlcadC12AcylCoAMAT, KmlcadC12EnoylCoAMAT, KmlcadC14AcylCoAMAT, KmlcadC14EnoylCoAMAT, KmlcadC16AcylCoAMAT, KmlcadC16EnoylCoAMAT, KmlcadC8AcylCoAMAT, KmlcadC8EnoylCoAMAT, KmlcadFAD, KmlcadFADH, VMAT, Vlcad, sflcadC14)
   with sflcadC14 = 1
21. vlcadC12: C12AcylCoAMAT [VMAT] <=> C12EnoylCoAMAT [VMAT] + FADHMAT [VMAT]
   modifiers: C16AcylCoAMAT [VMAT] (lowers the rate), C14AcylCoAMAT [VMAT] (lowers the rate), C10AcylCoAMAT [VMAT] (lowers the rate), C8AcylCoAMAT [VMAT] (lowers the rate), FADtMAT [VMAT] (raises the rate), C14EnoylCoAMAT [VMAT] (lowers the rate), C16EnoylCoAMAT [VMAT] (lowers the rate), C10EnoylCoAMAT [VMAT] (lowers the rate), C8EnoylCoAMAT [VMAT] (lowers the rate), C12AcylCoAMAT [VMAT], FADHMAT [VMAT]
   rate = VMAT * function_4_vlcadC12_1(C10AcylCoAMAT, C10EnoylCoAMAT, C12AcylCoAMAT, C14AcylCoAMAT, C14EnoylCoAMAT, C16AcylCoAMAT, C16EnoylCoAMAT, C8AcylCoAMAT, C8EnoylCoAMAT, FADHMAT, FADtMAT, Keqlcad, KmlcadC10AcylCoAMAT, KmlcadC10EnoylCoAMAT, KmlcadC12AcylCoAMAT, KmlcadC12EnoylCoAMAT, KmlcadC14AcylCoAMAT, KmlcadC14EnoylCoAMAT, KmlcadC16AcylCoAMAT, KmlcadC16EnoylCoAMAT, KmlcadC8AcylCoAMAT, KmlcadC8EnoylCoAMAT, KmlcadFAD, KmlcadFADH, VMAT, Vlcad, sflcadC12)
   with sflcadC12 = 0.9
22. vlcadC10: C10AcylCoAMAT [VMAT] <=> C10EnoylCoAMAT [VMAT] + FADHMAT [VMAT]
   modifiers: C16AcylCoAMAT [VMAT] (lowers the rate), C14AcylCoAMAT [VMAT] (lowers the rate), C12AcylCoAMAT [VMAT] (lowers the rate), C8AcylCoAMAT [VMAT] (lowers the rate), FADtMAT [VMAT] (raises the rate), C16EnoylCoAMAT [VMAT] (lowers the rate), C14EnoylCoAMAT [VMAT] (lowers the rate), C12EnoylCoAMAT [VMAT] (lowers the rate), C8EnoylCoAMAT [VMAT] (lowers the rate), C10AcylCoAMAT [VMAT], C10EnoylCoAMAT [VMAT], FADHMAT [VMAT]
   rate = VMAT * function_4_vlcadC10_1(C10AcylCoAMAT, C10EnoylCoAMAT, C12AcylCoAMAT, C12EnoylCoAMAT, C14AcylCoAMAT, C14EnoylCoAMAT, C16AcylCoAMAT, C16EnoylCoAMAT, C8AcylCoAMAT, C8EnoylCoAMAT, FADHMAT, FADtMAT, Keqlcad, KmlcadC10AcylCoAMAT, KmlcadC10EnoylCoAMAT, KmlcadC12AcylCoAMAT, KmlcadC12EnoylCoAMAT, KmlcadC14AcylCoAMAT, KmlcadC14EnoylCoAMAT, KmlcadC16AcylCoAMAT, KmlcadC16EnoylCoAMAT, KmlcadC8AcylCoAMAT, KmlcadC8EnoylCoAMAT, KmlcadFAD, KmlcadFADH, VMAT, Vlcad, sflcadC10)
   with sflcadC10 = 0.75
23. vmcadC12: C12AcylCoAMAT [VMAT] <=> C12EnoylCoAMAT [VMAT] + FADHMAT [VMAT]
   modifiers: C10AcylCoAMAT [VMAT] (lowers the rate), C8AcylCoAMAT [VMAT] (lowers the rate), C6AcylCoAMAT [VMAT] (lowers the rate), C4AcylCoAMAT [VMAT] (lowers the rate), FADtMAT [VMAT] (raises the rate), C10EnoylCoAMAT [VMAT] (lowers the rate), C8EnoylCoAMAT [VMAT] (lowers the rate), C6EnoylCoAMAT [VMAT] (lowers the rate), C4EnoylCoAMAT [VMAT] (lowers the rate), C12AcylCoAMAT [VMAT], C12EnoylCoAMAT [VMAT], FADHMAT [VMAT]
   rate = VMAT * function_4_vmcadC12_1(C10AcylCoAMAT, C10EnoylCoAMAT, C12AcylCoAMAT, C12EnoylCoAMAT, C4AcylCoAMAT, C4EnoylCoAMAT, C6AcylCoAMAT, C6EnoylCoAMAT, C8AcylCoAMAT, C8EnoylCoAMAT, FADHMAT, FADtMAT, Keqmcad, KmmcadC10AcylCoAMAT, KmmcadC10EnoylCoAMAT, KmmcadC12AcylCoAMAT, KmmcadC12EnoylCoAMAT, KmmcadC4AcylCoAMAT, KmmcadC4EnoylCoAMAT, KmmcadC6AcylCoAMAT, KmmcadC6EnoylCoAMAT, KmmcadC8AcylCoAMAT, KmmcadC8EnoylCoAMAT, KmmcadFAD, KmmcadFADH, VMAT, Vmcad, sfmcadC12)
   with sfmcadC12 = 0.38
24. vmcadC10: C10AcylCoAMAT [VMAT] <=> C10EnoylCoAMAT [VMAT] + FADHMAT [VMAT]
   modifiers: C12AcylCoAMAT [VMAT] (lowers the rate), C8AcylCoAMAT [VMAT] (lowers the rate), C6AcylCoAMAT [VMAT] (lowers the rate), C4AcylCoAMAT [VMAT] (lowers the rate), FADtMAT [VMAT] (raises the rate), C12EnoylCoAMAT [VMAT] (lowers the rate), C8EnoylCoAMAT [VMAT] (lowers the rate), C6EnoylCoAMAT [VMAT] (lowers the rate), C4EnoylCoAMAT [VMAT] (lowers the rate), C10AcylCoAMAT [VMAT], C10EnoylCoAMAT [VMAT], FADHMAT [VMAT]
   rate = VMAT * function_4_vmcadC10_1(C10AcylCoAMAT, C10EnoylCoAMAT, C12AcylCoAMAT, C12EnoylCoAMAT, C4AcylCoAMAT, C4EnoylCoAMAT, C6AcylCoAMAT, C6EnoylCoAMAT, C8AcylCoAMAT, C8EnoylCoAMAT, FADHMAT, FADtMAT, Keqmcad, KmmcadC10AcylCoAMAT, KmmcadC10EnoylCoAMAT, KmmcadC12AcylCoAMAT, KmmcadC12EnoylCoAMAT, KmmcadC4AcylCoAMAT, KmmcadC4EnoylCoAMAT, KmmcadC6AcylCoAMAT, KmmcadC6EnoylCoAMAT, KmmcadC8AcylCoAMAT, KmmcadC8EnoylCoAMAT, KmmcadFAD, KmmcadFADH, VMAT, Vmcad, sfmcadC10)
   with sfmcadC10 = 0.8
25. vmcadC8: C8AcylCoAMAT [VMAT] <=> C8EnoylCoAMAT [VMAT] + FADHMAT [VMAT]
   modifiers: C12AcylCoAMAT [VMAT] (lowers the rate), C10AcylCoAMAT [VMAT] (lowers the rate), C6AcylCoAMAT [VMAT] (lowers the rate), C4AcylCoAMAT [VMAT] (lowers the rate), FADtMAT [VMAT] (raises the rate), C12EnoylCoAMAT [VMAT] (lowers the rate), C10EnoylCoAMAT [VMAT] (lowers the rate), C6EnoylCoAMAT [VMAT] (lowers the rate), C4EnoylCoAMAT [VMAT] (lowers the rate), C8AcylCoAMAT [VMAT], C8EnoylCoAMAT [VMAT], FADHMAT [VMAT]
   rate = VMAT * function_4_vmcadC8_1(C10AcylCoAMAT, C10EnoylCoAMAT, C12AcylCoAMAT, C12EnoylCoAMAT, C4AcylCoAMAT, C4EnoylCoAMAT, C6AcylCoAMAT, C6EnoylCoAMAT, C8AcylCoAMAT, C8EnoylCoAMAT, FADHMAT, FADtMAT, Keqmcad, KmmcadC10AcylCoAMAT, KmmcadC10EnoylCoAMAT, KmmcadC12AcylCoAMAT, KmmcadC12EnoylCoAMAT, KmmcadC4AcylCoAMAT, KmmcadC4EnoylCoAMAT, KmmcadC6AcylCoAMAT, KmmcadC6EnoylCoAMAT, KmmcadC8AcylCoAMAT, KmmcadC8EnoylCoAMAT, KmmcadFAD, KmmcadFADH, VMAT, Vmcad, sfmcadC8)
   with sfmcadC8 = 0.87
26. vmcadC6: C6AcylCoAMAT [VMAT] <=> C6EnoylCoAMAT [VMAT] + FADHMAT [VMAT]
   modifiers: C12AcylCoAMAT [VMAT] (lowers the rate), C10AcylCoAMAT [VMAT] (lowers the rate), C8AcylCoAMAT [VMAT] (lowers the rate), C4AcylCoAMAT [VMAT] (lowers the rate), FADtMAT [VMAT] (raises the rate), C12EnoylCoAMAT [VMAT] (lowers the rate), C10EnoylCoAMAT [VMAT] (lowers the rate), C8EnoylCoAMAT [VMAT] (lowers the rate), C4EnoylCoAMAT [VMAT] (lowers the rate), C6AcylCoAMAT [VMAT], C6EnoylCoAMAT [VMAT], FADHMAT [VMAT]
   rate = VMAT * function_4_vmcadC6_1(C10AcylCoAMAT, C10EnoylCoAMAT, C12AcylCoAMAT, C12EnoylCoAMAT, C4AcylCoAMAT, C4EnoylCoAMAT, C6AcylCoAMAT, C6EnoylCoAMAT, C8AcylCoAMAT, C8EnoylCoAMAT, FADHMAT, FADtMAT, Keqmcad, KmmcadC10AcylCoAMAT, KmmcadC10EnoylCoAMAT, KmmcadC12AcylCoAMAT, KmmcadC12EnoylCoAMAT, KmmcadC4AcylCoAMAT, KmmcadC4EnoylCoAMAT, KmmcadC6AcylCoAMAT, KmmcadC6EnoylCoAMAT, KmmcadC8AcylCoAMAT, KmmcadC8EnoylCoAMAT, KmmcadFAD, KmmcadFADH, VMAT, Vmcad, sfmcadC6)
   with sfmcadC6 = 1
27. vscadC4: C4AcylCoAMAT [VMAT] <=> C4EnoylCoAMAT [VMAT] + FADHMAT [VMAT]
   modifiers: C6AcylCoAMAT [VMAT] (lowers the rate), FADtMAT [VMAT] (raises the rate), C6EnoylCoAMAT [VMAT] (lowers the rate), C4AcylCoAMAT [VMAT], C4EnoylCoAMAT [VMAT], FADHMAT [VMAT]
   rate = VMAT * function_4_vscadC4_1(C4AcylCoAMAT, C4EnoylCoAMAT, C6AcylCoAMAT, C6EnoylCoAMAT, FADHMAT, FADtMAT, Keqscad, KmscadC4AcylCoAMAT, KmscadC4EnoylCoAMAT, KmscadC6AcylCoAMAT, KmscadC6EnoylCoAMAT, KmscadFAD, KmscadFADH, VMAT, Vscad, sfscadC4)
   with sfscadC4 = 1